Organism: Shigella flexneri serotype 5b (strain 8401)

Member: Bifunctional protein GlmU, gene glmU (SFV_3756), UniProt Q0SYU6, EC 2.7.7.23, 2.3.1.157
  alpha-D-glucosamine 1-phosphate + acetyl-CoA = N-acetyl-alpha-D-glucosamine 1-phosphate + CoA + H(+) [RHEA:13725]
  N-acetyl-alpha-D-glucosamine 1-phosphate + UTP + H(+) = UDP-N-acetyl-alpha-D-glucosamine + diphosphate [RHEA:13509]
  Cofactors: Mg(2+)
  Location: Cytoplasm
  Function: Catalyzes the last two sequential reactions in the de novo biosynthetic pathway for UDP-N-acetylglucosamine (UDP-GlcNAc). The C-terminal domain catalyzes the transfer of acetyl group from acetyl coenzyme A to glucosamine-1-phosphate (GlcN-1-P) to produce N-acetylglucosamine-1-phosphate (GlcNAc-1-P), which is converted into UDP-GlcNAc by the transfer of uridine 5-monophosphate (from uridine 5-triphosphate), a reaction catalyzed by the N-terminal domain.
  Evidence for the pathway: by sequence model

Pathway: LPS lipid A biosynthesis (bacterial outer membrane biogenesis) in Shigella flexneri serotype 5b (strain 8401).
